MNXR151916: L-methionine (S)-S-oxide reductase

Reaction: L-methionine (S)-S-oxide + a reduced thioredoxin = an oxidized thioredoxin + L-methionine + H2O
Mass and charge balanced.
Compounds:
- L-methionine (S)-S-oxide (MNXM1106045; chebi:58772), C5H11NO3S, charge 0, SMILES C[S@](=O)CC[C@H]([NH3+])C(=O)[O-]
- a reduced thioredoxin (MNXM741335; metacycM:Red-Thioredoxin), C10H14N4O4S2*4, charge 0, SMILES [*]NC(CS)C(=O)NC([*])C(=O)NC([*])C(=O)NC(CS)C([*])=O
- an oxidized thioredoxin (MNXM729078; metacycM:Ox-Thioredoxin), C10H12N4O4S2*4, charge 0, SMILES [*]NC1CSSCC(C([*])=O)NC(=O)C([*])NC(=O)C([*])NC1=O
- L-methionine (MNXM738804; chebi:57844), C5H11NO2S, charge 0, SMILES CSCC[C@H]([NH3+])C(=O)[O-]
- H2O (WATER; mnx:WATER), H2O, charge 0, SMILES [H]O[H]
EC numbers: 1.8.4.13 (L-methionine (S)-S-oxide reductase)

The same reaction in each source database:
- MetaCyc 1.8.4.13-RXN: L-methionine + an oxidized thioredoxin + H2O <= L-methionine-(S)-S-oxide + a reduced thioredoxin
